Pathway figure: Efferocytosis during myocardial infarction
Paper: Efferocytosis: The Silent Guardian of Tissue Homeostasis and Cardiovascular Health. Wenting Peng, et al. J Cardiovasc Dev Dis. 2026 Jan;13(1). PMC12841828, F4
Possible Homo sapiens genes, matched automatically to the figure's text: CD36, MERTK, GAS6

Caption: Efferocytosis during myocardial infarction. Efferocytosis through the recognition of PtdSer in the context of an infarcted heart is a crucial process. Within the infarcted heart, various cardiac cells experience cell death, including necrosis and apoptosis. The efferocytic activity of macrophages or myofibroblasts is facilitated by the utilization of either the Gas6/MerTK pathway or the MFG-E8/integrin avb5 pathway
